A KEGG ortholog group

Functional classification
KEGG Orthology (KO) > Brite Hierarchies > Protein families: genetic information processing > Membrane trafficking
Membrane trafficking > Endosome - Golgi transport > Rab GTPases and associated proteins > Rab associated proteins

The ortholog described above: small G protein signaling modulator 1
KEGG ortholog K21847
Symbol: SGSM1, RUTBC2

Genes in model organisms
Homo sapiens (human): SGSM1
Mus musculus (house mouse): Sgsm1
Drosophila melanogaster (fruit fly): CG1695, tbc
Caenorhabditis elegans (nematode): tbc-8
Rattus norvegicus (rat): Sgsm1
Danio rerio (zebrafish): sgsm1a

Cross-references
GO: 0005096 0017137

References
Nottingham RM et al. RUTBC2 protein, a Rab9A effector and GTPase-activating protein for Rab36. J Biol Chem 287:22740-8 (2012) doi:10.1074/jbc.M112.362558
